# cis-Golgi network
Organism: Homo sapiens
Source: UniProt location, location

Members (24):
1. AZIN2, B3GAT3, CBLN3, DDHD2, GBF1, IFT20, LRPAP1, PLA2G5, RAB33B, RAB3GAP1, SCYL1, SYNDIG1L, TBC1D14, TRAPPC1, TRAPPC10, TRAPPC11, TRAPPC3, TRAPPC3L, TRAPPC5, TRAPPC6A, TRAPPC6B, TRAPPC8, TRAPPC9, WHAMM